Organism: Bacillus subtilis 168
Source: DBTBS 4.1

Genes
Genes Synonyms Direction Genome position Function COG ID
yozL
- 2064540..2064833

 
yozK
- 2064200..2064547 COG0389L
yobH
- 2063510..2064163 COG0389L

Operon evidence: Genome analysis; upstream and downstream gene are on the opposite strand
Reference: Au N, et al. (2005)

Promoters

Binding factor Regulation Location Absolute position Binding seq.(cis-element) Experimental evidence
LexA Negative ND 2064927..2064950 TACATCGAACTTTTGTTCTGATCT Au N, et al. (2005): GS
LexA Negative ND 2064897..2064920 AATAAGGAACGTTTGTTCTGTTGA Au N, et al. (2005): GS

Terminator

Terminator sequence Absolute position Position from stop codon Free energy [kcal/mol] Downstream of
TTTTAAAAACTCAATATTACTAATACAATTATTGAAATTATTTTTTAATTCC
          >>>>>>             <<<<<<
2063081..2063105
405..429
-4.9
yobH

Regulated operon: yozLK-yobH
